KEGG pathway: Biosynthesis of secondary metabolites (part 2 of 8)

1725 reactions in ModelSEED biochemistry, ordered through shared intermediates.

233. rxn15280 | isocitrate hydro-lyase (cis-aconitate-forming) | D-threo-Isocitric acid <=> H2O + cis-Aconitate | EC 4.2.1.3; dG'0 0.4 +/- 0.1 kcal/mol (openTECR)
234. rxn15281 | isocitrate hydro-lyase (cis-aconitate-forming) | D-erythro-Isocitric acid <=> H2O + cis-Aconitate | EC 4.2.1.3; dG'0 0.4 +/- 0.1 kcal/mol (openTECR)
235. rxn15289 | beta-D-glucosaminide glucosaminohydrolase | H2O => beta-D-Glucosamine | EC 3.2.1.165
236. rxn15610 | alpha-Pinene monooxygenase | O2 + 2 H+ + (+)-alpha-Pinene + 2 e- <=> H2O + Pinocarveol | EC 1.14.-.-
237. rxn15614 | R06448 | 7 NADPH + 15 H+ + 2 Malonyl-CoA + 5 Methylmalonyl-CoA + Ethylmalonyl-CoA => 3 H2O + 7 NADP + 8 CoA + 8 CO2 + Tylactone
238. rxn15615 | R06448 | 7 NADPH + 15 H+ + 2 Malonyl-CoA + 5 L-methylmalonyl-CoA + Ethylmalonyl-CoA => 3 H2O + 7 NADP + 8 CoA + 8 CO2 + Tylactone
239. rxn15617 | R06453 | 6 NADPH + 13 H+ + Malonyl-CoA + 6 L-methylmalonyl-CoA => H2O + 6 NADP + 7 CoA + 7 CO2 + 8,8a-Deoxyoleandolide
240. rxn15620 | R06459 | 5 NADPH + 12 H+ + Malonyl-CoA + 6 Methylmalonyl-CoA => 2 H2O + 5 NADP + 7 CoA + 7 CO2 + Narbonolide
241. rxn15621 | R06459 | 5 NADPH + 12 H+ + Malonyl-CoA + 6 L-methylmalonyl-CoA => 2 H2O + 5 NADP + 7 CoA + 7 CO2 + Narbonolide
242. rxn15624 | R06481 | 9 NADPH + 21 H+ + 7 Malonyl-CoA + 2-Methylbutyryl-CoA + 5 Methylmalonyl-CoA => 6 H2O + 9 NADP + 13 CoA + 12 CO2 + 6,8a-Seco-6,8a-deoxy-5-oxoavermectin ''1a'' aglycone
243. rxn15625 | R06481 | 9 NADPH + 21 H+ + 7 Malonyl-CoA + 2-Methylbutyryl-CoA + 5 L-methylmalonyl-CoA => 6 H2O + 9 NADP + 13 CoA + 12 CO2 + 6,8a-Seco-6,8a-deoxy-5-oxoavermectin ''1a'' aglycone
244. rxn15635 | R06664 | dTDP-D-olivose + Urdamycinone F + 2 dTDP-beta-L-rhodinose <=> 3 H+ + 3 dTDP + Urdamycin F
245. rxn15694 | enzyme N6-(dihydrolipoyl)lysine:NAD+ oxidoreductase | NAD + Enzyme N6-(dihydrolipoyl)lysine <=> NADH + H+ + Enzyme N6-(lipoyl)lysine | EC 1.8.1.4
246. rxn15716 | R08068 | O2 + N6-Dimethylallyladenine + Reduced flavoprotein <=> H2O + Zeatin + Oxidized flavoprotein
247. rxn15734 | R08428 | (-)-Hygrine => 1-Methylpyrrolinium
248. rxn15755 | R08589 | 1,4-Dihydroxy-6-naphthoate => Cyclic de-hypoxanthine futalosine | EC 1.14.-.-
249. rxn15757 | R08596 | 1,4-Dihydroxy-6-naphthoate <=> mql7
250. rxn15779 | 3-(4-hydroxyphenyl)lactate hydro-lyase (4-coumarate-forming) | (R)-3-(4-Hydroxyphenyl)lactate <=> H2O + 4-Coumarate | EC 4.2.1.-; dG'0 0.6 +/- 0.4 kcal/mol (eQuilibrator)
251. rxn15808 | R08825 | L-Tyrosine + Betalamic acid <=> H2O + Portulacaxanthin II
252. rxn15832 | R08877 | Demethylphosphinothricin => 4-(Hydroxyphosphinyl)-2-oxobutyric acid
253. rxn15911 | R09041 | Geranylhy droquinone => Geranyl-hydroxybenzoate
254. rxn15912 | geranylhydroquinone,NADPH:oxygen oxidoreductase (3''-hydroxylating) | NADPH + O2 + H+ + Geranylhy droquinone => H2O + NADP + 3''-Hydroxy-geranylhydroquinone | EC 1.14.13.116
255. rxn15921 | R09051 | 3,6-Dihydropyridine => 3,6-Dihydronicotinic acid
256. rxn15939 | 7(1)-hydroxychlorophyll-a:NAD+ oxidoreductase | NAD + 7(1)-Hydroxychlorophyll a <=> NADH + H+ + Chlorophyll b | EC 1.1.1.294
257. rxn15940 | 7(1)-hydroxychlorophyll-a:NADP+ oxidoreductase | NADP + 7(1)-Hydroxychlorophyll a <=> NADPH + H+ + Chlorophyll b | EC 1.1.1.294
258. rxn15957 | R09090 | 8-Methyl-6-nonenoic acid => 3 Malonyl-CoA + Isobutyryl-CoA
259. rxn15989 | ethanol:cytochrome c oxidoreductase | Ethanol + 2 Cytochrome cL <=> Acetaldehyde + 2 Reduced cytochrome cL | EC 1.1.2.7
260. rxn16053 | S-adenosyl-L-methionine:4-amino-anhydrotetracycline N-methyltransferase | 2 S-Adenosyl-L-methionine + 4-Dedimethyl-6-dehydro-anhydrotetracycline <=> 2 S-Adenosyl-homocysteine + 2 H+ + Anhydrotetracycline | EC 2.1.1.-
261. rxn16059 | R09197 | 4-Dedimethyl-6-dehydro-anhydrotetracycline => 4-Dedimethylamino-4-oxo-anhydrotetracycline
262. rxn16061 | R09199 | 4-Aminoanhydrochlortetracycline => 4-Dedimethylamine-4-oxo-anhydro-7-Cl-tetracycline
263. rxn16062 | S-adenosyl-L-methionine:4-aminoanhydrochlortetracycline N-methyltransferase | 2 S-Adenosyl-L-methionine + 4-Aminoanhydrochlortetracycline <=> 2 S-Adenosyl-homocysteine + 2 H+ + Anhydrochlortetracycline | EC 2.1.1.-
264. rxn16118 | R09258 | 8 H+ + 8 Malonyl-CoA + ACP <=> 8 CoA + 8 CO2 + 3,5,7,9,11,13,15-Heptaoxo-hexadecanoyl-[acp] | EC 2.3.1.-
265. rxn16156 | R09307 | (S)-Hemiketal => (S)-Chiral alcohol
266. rxn16157 | R09308 | (S)-Hemiketal => H2O + (S)-DNPA | EC 4.2.1.-
267. rxn16174 | R09333 | Aclacinomycin N => Aclacinomycin S
268. rxn16175 | aclacinomycin N:oxygen oxidoreductase | O2 + Aclacinomycin N => H2O2 + Aclacinomycin A | EC 1.1.3.-, 1.1.3.45
269. rxn16177 | R09336 | epsilon-Rhodomycin T => epsilon-Rhodomycinone
270. rxn16178 | epsilon-rhodomycin-T acylhydrolase | H2O + epsilon-Rhodomycin T <=> H+ + Methanol + 15-Demethoxy-epsilon-rhodomycin
271. rxn16187 | R09346 | 11-Deoxylandomycinone => Rabelomycin
272. rxn16188 | R09347 | 11-Deoxylandomycinone => Landomycin H
273. rxn16195 | R09354 | Plicamycin => 2 H+ + Mithramycin DK | dG'0 -7.1 +/- 0.5 kcal/mol (eQuilibrator)
274. rxn16240 | L-isoleucine,NADPH:oxygen oxidoreductase (N-hydroxylating) | 2 NADPH + 2 O2 + 2 H+ + L-Isoleucine => 3 H2O + 2 NADP + CO2 + 2-methylbutanal oxime | EC 1.14.13.117
275. rxn16256 | acyl-CoA:malonyl-CoA C-acyltransferase (decarboxylating) | H+ + Malonyl-CoA + Acyl-CoA <=> CoA + CO2 + 3-Oxoacyl-CoA | EC 2.3.1.-
276. rxn16308 | aldehyde decarbonylase | Long-chain aldehyde <=> CO + RH | EC 4.1.99.5
277. rxn16422 | L-phenylalanine,NADPH:oxygen oxidoreductase (N-hydroxylating) | 2 NADPH + 2 O2 + L-Phenylalanine + 2 H+ => 3 H2O + 2 NADP + CO2 + (E)-Phenylacetaldoxime | EC 1.14.13.124
278. rxn16423 | L-phenylalanine,NADPH:oxygen oxidoreductase (N-hydroxylating) | NADPH + O2 + L-Phenylalanine => H2O + NADP + N-Hydroxy-L-phenylalanine | EC 1.14.13.124
279. rxn16467 | (S)-beta-macrocarpene lyase (decyclizing) | beta-Bisabolene => (S)-beta-Macrocarpene | EC 5.5.1.17
280. rxn16692 | R09851 | Proansamitocin <=> 19-Chloroproansamitocin
281. rxn16699 | carbamoyl-phosphate:ansamitocinoside-P-3 carbamoyltransferase | Phosphate + 4''-O-Carbamoyl ansamitocinoside P-3 => Carbamoylphosphate + Ansamitocinoside P-3 | EC 2.1.3.-
282. rxn16837 | peptidyl-glutamate 4-carboxylase (menaquinone-epoxidizing) | H2O + H+ + Gla protein + 2,3-Epoxymenaquinone <=> O2 + CO2 + Menaquinol + Gla protein precursor | EC 4.1.1.90
283. rxn24036 | valine N-monooxygenase | NADPH + O2 + L-Valine => H2O + NADP + N-hydroxy-L-valine
284. rxn25721 | CYP79D3 | NADPH + O2 + L-Isoleucine => H2O + NADP + 2-(hydroxyamino)-3-methylpentanoate
285. rxn32309 | - | NADPH + H+ + delta5-Avenasterol => NADP + Sitosterol | EC 1.3.1.72; dG'0 -14.7 +/- 0.5 kcal/mol (eQuilibrator)
286. rxn35926 | alcohol dehydrogenase [NAD(P)+] | NAD + beta-Citronellol <=> NADH + H+ + (R)-(+)-Citronellal | EC 1.1.1.71; dG'0 6.9 +/- 0.3 kcal/mol (eQuilibrator)
287. rxn39263 | (S)-malate:quinone oxidoreductase | L-Malate + C15602 <=> Oxaloacetate + p-Hydroquinone
288. rxn39326 | succinate:quinone oxidoreductase | Succinate + C15602 <=> Fumarate + p-Hydroquinone
289. rxn39383 | (S)-2-methylbutanoyl-CoA:enzyme N6-(dihydrolipoyl)lysine S-(2-methylbutanoyl)transferase | Enzyme N6-(dihydrolipoyl)lysine + (S)-2-Methylbutanoyl-CoA <=> CoA + S-(2-Methylbutanoyl)-dihydrolipoamide-E
290. rxn39492 | ethanol:cytochrome c oxidoreductase | 2 Cytochrome c3+ + Ethanol <=> Acetaldehyde + 2 Cytochrome c2+
291. rxn39712 | alpha-Pinene monooxygenase | O2 + 2 H+ + 2 e- + alpha-Pinene <=> H2O + Pinocarveol
292. rxn39723 | unnamed reaction | 6 NADPH + 13 H+ + Malonyl-CoA + 6 Methylmalonyl-CoA => H2O + 6 NADP + 7 CoA + 7 CO2 + 8,8a-Deoxyoleandolide
293. rxn39734 | ATP:kanosamine 6-phosphotransferase | ATP + Kanosamine <=> ADP + H+ + Kanosamine 6-phosphate | EC 2.7.1.179; dG'0 -1.9 +/- 0.4 kcal/mol (eQuilibrator)
294. rxn39736 | unnamed reaction | 4 H+ + 4 Malonyl-CoA => H2O + 3 CoA + 4 CO2 + 3,5-Dihydroxyphenylacetyl-CoA | EC 2.3.1.246
295. rxn39743 | unnamed reaction | 10 Malonyl-CoA + ACP <=> 10 CoA + 10 CO2 + 3,5,7,9,11,13,15,17,19-Nonaoxo-eicosanoyl-[acp]
296. rxn39744 | unnamed reaction | 9 Malonyl-CoA + Propionyl-CoA + ACP <=> 9 CoA + 9 CO2 + 3,5,7,9,11,13,15,17,19-Nonaoxo-henicosanoyl-[acp]
297. rxn39766 | unnamed reaction | L-Phenylalanine => Tropate
298. rxn39769 | unnamed reaction | Chlorobiocic acid => 3-Dimethylallyl-4-hydroxybenzoate + 3-Amino-4,7-dihydroxy-8-chlorocoumarin
299. rxn39813 | unnamed reaction | delta5-Avenasterol => 2 H+ + 5-Dehydroavenasterol
300. rxn39899 | unnamed reaction | Ginkgolide A => Copalyl diphosphate
301. rxn39922 | ATP:1D-1-guanidino-3-amino-1,3-dideoxy-scyllo-inositol 6-phosphotransferase | ATP + 1D-1-Guanidino-3-amino-1,3-dideoxy-scyllo-inositol <=> ADP + H+ + 1D-1-Guanidino-3-amino-1,3-dideoxy-scyllo-inositol 6-phosphate | dG'0 0.3 +/- 0.4 kcal/mol (eQuilibrator)
302. rxn39985 | 2-oxopropanal:D-fructose 1,6-bisphosphate glycerone-phosphotransferase | D-fructose-1,6-bisphosphate + 2-Oxopropanal <=> Glyceraldehyde3-phosphate + 6-deoxy-5-ketofructose 1-phosphate | EC 2.2.1.11; dG'0 3.8 +/- 0.6 kcal/mol (eQuilibrator)
303. rxn40213 | unnamed reaction | Terpendole B => Terpendole G
304. rxn40217 | unnamed reaction | beta-Paxitriol <=> 2 H+ + Paxilline
305. rxn40329 | unnamed reaction | Terpendole B => 13-Desoxyterpendole I
306. rxn40414 | L-tyrosine,NADPH:oxygen oxidoreductase (N-hydroxylating, decarboxylating) | 2 NADPH + 2 O2 + 2 H+ + L-Tyrosine => 3 H2O + 2 NADP + CO2 + (E)-4-Hydroxyphenylacetaldehyde-oxime
307. rxn00015 | putrescine:putrescine 4-aminobutyltransferase (ammonia-forming) | 2 Putrescine <=> NH3 + Homospermidine | EC 2.5.1.44
308. rxn00035 | columbamine:oxygen oxidoreductase (cyclizing) | O2 + 2 Columbamine => 2 H2O + 2 Berberine | EC 1.21.3.2
309. rxn00060 | porphobilinogen:(4-[2-carboxyethyl]-3-[carboxymethyl]pyrrol-2-yl)methyltransferase (hydrolysing) | H2O + 4 Porphobilinogen => 4 NH3 + Hydroxymethylbilane | EC 2.5.1.61, 4.3.1.8
310. rxn00069 | L-glutamate:NAD+ oxidoreductase (transaminating) | NAD + 2 L-Glutamate <=> NADH + 2-Oxoglutarate + L-Glutamine + H+ | EC 1.4.1.14; dG'0 11.6 +/- 1.6 kcal/mol (dGPredictor)
311. rxn00085 | L-Glutamate:NADP+ oxidoreductase (transaminating) | NADP + 2 L-Glutamate <=> NADPH + 2-Oxoglutarate + L-Glutamine + H+ | EC 1.4.1.13; dG'0 11.6 +/- 1.6 kcal/mol (dGPredictor)
312. rxn00126 | ATP:L-methionine S-adenosyltransferase | H2O + ATP + L-Methionine => Phosphate + PPi + S-Adenosyl-L-methionine | EC 2.5.1.6
313. rxn00148 | ATP:pyruvate 2-O-phosphotransferase | ATP + Pyruvate <=> ADP + Phosphoenolpyruvate + H+ | EC 2.7.1.40; dG'0 4.7 +/- 1.1 kcal/mol (openTECR)
314. rxn00165 | L-serine ammonia-lyase | L-Serine => NH3 + Pyruvate | EC 4.2.1.13, 4.3.1.17, 4.3.1.19; dG'0 -7.5 +/- 0.9 kcal/mol (Group contribution)
315. rxn00175 | Acetate:CoA ligase (AMP-forming) | ATP + CoA + Acetate <=> PPi + AMP + Acetyl-CoA | EC 6.2.1.1; dG'0 -1.4 +/- 0.5 kcal/mol (openTECR)
316. rxn00178 | Acetyl-CoA:acetyl-CoA C-acetyltransferase | 2 Acetyl-CoA <=> CoA + Acetoacetyl-CoA | EC 2.3.1.9; dG'0 5.7 +/- 0.6 kcal/mol (openTECR)
317. rxn00192 | acetyl-CoA:L-glutamate N-acetyltransferase | Acetyl-CoA + L-Glutamate <=> CoA + H+ + N-Acetyl-L-glutamate | EC 2.3.1.1; dG'0 -7.5 +/- 1.7 kcal/mol (dGPredictor)
318. rxn00199 | oxalosuccinate carboxy-lyase (2-oxoglutarate-forming) | H+ + Oxalosuccinate => CO2 + 2-Oxoglutarate | EC 1.1.1.42, 4.1.1.-; dG'0 -3.1 +/- 1.2 kcal/mol (Group contribution)
319. rxn00213 | UTP:alpha-D-glucose-1-phosphate uridylyltransferase | UTP + H+ + Glucose-1-phosphate <=> PPi + UDP-glucose | EC 2.7.7.9; dG'0 0.7 +/- 0.4 kcal/mol (openTECR)
320. rxn00216 | ATP:D-glucose 6-phosphotransferase | ATP + D-Glucose <=> ADP + H+ + D-glucose-6-phosphate | EC 2.7.1.1, 2.7.1.2; dG'0 -3.3 +/- 0.3 kcal/mol (openTECR)
321. rxn00224 | protoheme ferro-lyase (protoporphyrin-forming) | Protoporphyrin + Fe+2 <=> Heme + 2 H+ | EC 4.99.1.1
322. rxn00247 | ATP:oxaloacetate carboxy-lyase (transphosphorylating;phosphoenolpyruvate-forming) | ATP + Oxaloacetate <=> ADP + CO2 + Phosphoenolpyruvate | EC 4.1.1.49
323. rxn00260 | L-Aspartate:2-oxoglutarate aminotransferase | 2-Oxoglutarate + L-Aspartate <=> L-Glutamate + Oxaloacetate | EC 2.6.1.1; dG'0 1.1 +/- 0.1 kcal/mol (openTECR)
324. rxn00275 | Glycine:2-oxoglutarate aminotransferase | 2-Oxoglutarate + Glycine <=> L-Glutamate + Glyoxalate | EC 2.6.1.4, 2.6.1.44; dG'0 1.9 +/- 0.4 kcal/mol (eQuilibrator)
325. rxn00292 | UDP-N-acetyl-D-glucosamine 2-epimerase | H2O + UDP-N-acetylglucosamine => UDP + H+ + N-Acetyl-D-mannosamine | EC 3.2.1.183, 5.1.3.14
326. rxn00293 | UTP:N-acetyl-alpha-D-glucosamine-1-phosphate uridylyltransferase | UTP + H+ + N-Acetyl-D-glucosamine1-phosphate <=> PPi + UDP-N-acetylglucosamine | EC 2.7.7.23; dG'0 0.4 +/- 0.0 kcal/mol (openTECR)
327. rxn00305 | GTP:oxaloacetate carboxy-lyase (adding GTP;phosphoenolpyruvate-forming) | Oxaloacetate + GTP <=> CO2 + GDP + Phosphoenolpyruvate | EC 4.1.1.32
328. rxn00313 | meso-2,6-diaminoheptanedioate carboxy-lyase (L-lysine-forming) | H+ + meso-2,6-Diaminopimelate => CO2 + L-Lysine | EC 4.1.1.20
329. rxn00322 | L-lysine carboxy-lyase (cadaverine-forming) | L-Lysine + H+ => CO2 + Cadaverine | EC 4.1.1.18
330. rxn00333 | Glycolate:oxygen 2-oxidoreductase | O2 + Glycolate => H2O2 + Glyoxalate | EC 1.1.3.15; dG'0 -24.0 +/- 0.7 kcal/mol (Group contribution)
331. rxn00337 | ATP:L-aspartate 4-phosphotransferase | ATP + L-Aspartate <=> ADP + 4-Phospho-L-aspartate | EC 2.7.2.4; dG'0 4.6 +/- 0.0 kcal/mol (openTECR)
332. rxn00340 | L-aspartate:ammonia ligase (AMP-forming) | ATP + NH3 + L-Aspartate <=> PPi + AMP + H+ + L-Asparagine | EC 6.3.1.1, 6.3.5.4
333. rxn00342 | L-Asparagine amidohydrolase | H2O + L-Asparagine <=> NH3 + L-Aspartate | EC 3.5.1.1, 3.5.1.38
334. rxn00346 | L-aspartate 1-carboxy-lyase (beta-alanine-forming) | L-Aspartate + H+ => CO2 + beta-Alanine | EC 4.1.1.11, 4.1.1.15; dG'0 -3.1 +/- 0.9 kcal/mol (Group contribution)
335. rxn00354 | UDP-D-galactose:NAD+ 6-oxidoreductase | H2O + 2 NAD + UDP-galactose <=> 2 NADH + 3 H+ + UDPgalacturonate | EC 1.1.1.-
336. rxn00355 | UTP:alpha-D-galactose-1-phosphate uridylyltransferase | UTP + H+ + D-Galactose 1-phosphate <=> PPi + UDP-galactose | EC 2.7.7.10; dG'0 0.7 +/- 0.4 kcal/mol (openTECR)
337. rxn00394 | L-Arginine amidinohydrolase | H2O + L-Arginine => Ornithine + Urea | EC 3.5.3.1
338. rxn00395 | L-Arginine iminohydrolase | H2O + L-Arginine => NH3 + Citrulline | EC 3.5.3.6
339. rxn00416 | L-aspartate:L-glutamine amido-ligase (AMP-forming) | H2O + ATP + L-Aspartate + L-Glutamine <=> PPi + AMP + L-Glutamate + H+ + L-Asparagine | EC 6.3.5.4
340. rxn00424 | L-Serine:glyoxylate aminotransferase | Glyoxalate + L-Serine <=> Glycine + Hydroxypyruvate | EC 2.6.1.45; dG'0 -0.8 +/- 0.4 kcal/mol (eQuilibrator)
341. rxn00443 | L-Galactono-1,4-lactone:ferricytochrome-c oxidoreductase | 2 Cytochrome c3+ + L-Galactono-1,4-lactone <=> L-Ascorbate + H+ + 2 Cytochrome c2+ | EC 1.3.2.3
342. rxn00445 | L-Galactono-1,4-lactone:oxygen 3-oxidoreductase | O2 + L-Galactono-1,4-lactone => H2O2 + L-Ascorbate + H+ | EC 1.3.3.12
343. rxn00452 | S-Adenosyl-L-methionine:L-homocysteine S-methyltransferase | S-Adenosyl-L-methionine + Homocysteine <=> S-Adenosyl-homocysteine + L-Methionine + H+ | EC 2.1.1.10
344. rxn00467 | L-Ornithine:2-oxo-acid aminotransferase | 2-Oxoglutarate + Ornithine <=> L-Glutamate + L-Glutamate5-semialdehyde | EC 2.6.1.13
345. rxn00470 | L-ornithine carboxy-lyase (putrescine-forming) | Ornithine + H+ => CO2 + Putrescine | EC 4.1.1.17
346. rxn00471 | L-ornithine ammonia-lyase (cyclizing; L-proline-forming) | Ornithine => NH3 + L-Proline | EC 4.3.1.12
347. rxn00474 | L-serine hydro-lyase (adding indole; L-tryptophan-forming) | L-Serine + indol => H2O + L-Tryptophan | EC 4.2.1.122, 4.2.1.20; dG'0 -11.6 +/- 0.3 kcal/mol (eQuilibrator)
348. rxn00484 | L-Tryptophan decarboxy-lyase | L-Tryptophan + H+ => CO2 + Tryptamine | EC 4.1.1.105, 4.1.1.28
349. rxn00491 | L-phenylalanine:pyruvate aminotransferase | Pyruvate + L-Phenylalanine <=> L-Alanine + Phenylpyruvate | EC 2.6.1.58; dG'0 -0.1 +/- 0.5 kcal/mol (eQuilibrator)
350. rxn00493 | L-Phenylalanine:2-oxoglutarate aminotransferase | 2-Oxoglutarate + L-Phenylalanine <=> L-Glutamate + Phenylpyruvate | EC 2.6.1.1, 2.6.1.5, 2.6.1.57, 2.6.1.58, 2.6.1.9; dG'0 -0.0 +/- 0.0 kcal/mol (openTECR)
351. rxn00498 | farnesyl-diphosphate:farnesyl-diphosphate farnesyltransferase | 2 Farnesyldiphosphate => PPi + Presqualene diphosphate | EC 2.5.1.-, 2.5.1.103, 2.5.1.21, 2.5.1.96
352. rxn00506 | Acetaldehyde:NAD+ oxidoreductase | H2O + NAD + Acetaldehyde => NADH + Acetate + 2 H+ | EC 1.2.1.3, 1.2.1.5; dG'0 -9.8 +/- 0.4 kcal/mol (eQuilibrator)
353. rxn00519 | ITP:oxaloacetate carboxy-lyase (adding ITP; phosphoenolpyruvate-forming) | Oxaloacetate + ITP <=> CO2 + Phosphoenolpyruvate + IDP | EC 4.1.1.32
354. rxn00527 | L-tyrosine:2-oxoglutarate aminotransferase | 2-Oxoglutarate + L-Tyrosine <=> L-Glutamate + p-hydroxyphenylpyruvate | EC 2.6.1.1, 2.6.1.5, 2.6.1.57, 2.6.1.9; dG'0 0.1 +/- 0.0 kcal/mol (openTECR)
355. rxn00533 | Acetyl-CoA:carbon-dioxide ligase (ADP-forming) | ATP + Acetyl-CoA + H2CO3 <=> ADP + Phosphate + H+ + Malonyl-CoA | EC 6.4.1.2; dG'0 -2.0 +/- 0.4 kcal/mol (eQuilibrator)
356. rxn00555 | L-glutamine:D-fructose-6-phosphate isomerase (deaminating) | L-Glutamine + D-fructose-6-phosphate <=> L-Glutamate + D-Glucosamine phosphate | EC 2.6.1.16; dG'0 -4.7 +/- 0.6 kcal/mol (eQuilibrator)
357. rxn00640 | GDP:D-mannose-1-phosphate guanylyltransferase | GDP + H+ + D-Mannose1-phosphate <=> Phosphate + GDP-mannose | EC 2.7.7.22; dG'0 3.5 +/- 1.5 kcal/mol (dGPredictor)
358. rxn00641 | GTP:alpha-D-mannose-1-phosphate guanylyltransferase | GTP + H+ + D-Mannose1-phosphate <=> PPi + GDP-mannose | EC 2.7.7.13; dG'0 -0.6 +/- 0.0 kcal/mol (openTECR)
359. rxn00643 | GDP-mannose 3,5-epimerase | GDP-mannose <=> GDP-L-galactose | EC 5.1.3.18; dG'0 0.4 +/- 0.0 kcal/mol (openTECR)
360. rxn00676 | acetyl-CoA:propanoyl-CoA 2-C-acetyltransferase | Acetyl-CoA + Propionyl-CoA <=> CoA + 2-Methylacetoacetyl-CoA | EC 2.3.1.16, 2.3.1.9; dG'0 8.5 +/- 0.8 kcal/mol (eQuilibrator)
361. rxn00692 | 5,10-Methylenetetrahydrofolate:glycine hydroxymethyltransferase | H2O + Glycine + 5-10-Methylenetetrahydrofolate <=> L-Serine + Tetrahydrofolate | EC 2.1.2.1; dG'0 1.5 +/- 0.2 kcal/mol (openTECR)
362. rxn00693 | 5-Methyltetrahydrofolate:L-homocysteine S-methyltransferase | Homocysteine + 5-Methyltetrahydrofolate => L-Methionine + Tetrahydrofolate | EC 2.1.1.13
363. rxn00695 | ATP:alpha-D-glucose-1-phosphate adenylyltransferase | ATP + H+ + Glucose-1-phosphate <=> PPi + ADPglucose | EC 2.7.7.27; dG'0 -0.1 +/- 0.0 kcal/mol (openTECR)
364. rxn00701 | UDP-glucose:alpha-D-galactose-1-phosphate uridylyltransferase | UDP-glucose + D-Galactose 1-phosphate <=> UDP-galactose + Glucose-1-phosphate | EC 2.7.7.12; dG'0 0.2 +/- 0.3 kcal/mol (openTECR)
365. rxn00702 | CTP:alpha-D-glucose-1-phosphate cytidylyltransferase | CTP + H+ + Glucose-1-phosphate <=> PPi + CDP-glucose | EC 2.7.7.33; dG'0 0.2 +/- 0.2 kcal/mol (openTECR)
366. rxn00704 | alpha-D-Glucose 1-phosphate 1,6-phosphomutase | Glucose-1-phosphate <=> D-glucose-6-phosphate | EC 5.4.2.2, 5.4.2.5; dG'0 -1.7 +/- 0.6 kcal/mol (openTECR)
367. rxn00725 | S-Adenosyl-L-methionine:anthranilate N-methyltransferase | S-Adenosyl-L-methionine + Anthranilate <=> S-Adenosyl-homocysteine + H+ + N-Methylanthranilate | EC 2.1.1.111
368. rxn00726 | chorismate pyruvate-lyase (amino-accepting; anthranilate-forming) | NH3 + Chorismate => H2O + Pyruvate + H+ + Anthranilate | EC 4.1.3.27
369. rxn00727 | Chorismate pyruvate-lyase (amino-accepting) | L-Glutamine + Chorismate => Pyruvate + L-Glutamate + H+ + Anthranilate | EC 4.1.3.27
370. rxn00747 | D-glyceraldehyde-3-phosphate aldose-ketose-isomerase | Glyceraldehyde3-phosphate <=> Glycerone-phosphate | EC 5.3.1.1; dG'0 -1.9 +/- 0.1 kcal/mol (openTECR)
371. rxn00770 | ATP:D-ribose-5-phosphate diphosphotransferase | ATP + ribose-5-phosphate <=> AMP + H+ + PRPP | EC 2.7.6.1; dG'0 -2.3 +/- 0.4 kcal/mol (openTECR)
372. rxn00777 | D-ribose-5-phosphate aldose-ketose-isomerase | ribose-5-phosphate <=> D-Ribulose5-phosphate | EC 5.3.1.6; dG'0 0.7 +/- 0.3 kcal/mol (openTECR)
373. rxn00781 | D-glyceraldehyde-3-phosphate:NAD+ oxidoreductase (phosphorylating) | NAD + Phosphate + Glyceraldehyde3-phosphate <=> NADH + H+ + 1,3-Bisphospho-D-glycerate | EC 1.2.1.12, 1.2.1.59; dG'0 0.5 +/- 0.6 kcal/mol (openTECR)
374. rxn00782 | D-glyceraldehyde-3-phosphate:NADP+ oxidoreductase (phosphorylating) | NADP + Phosphate + Glyceraldehyde3-phosphate <=> NADPH + H+ + 1,3-Bisphospho-D-glycerate | EC 1.2.1.13, 1.2.1.59; dG'0 0.3 +/- 1.5 kcal/mol (dGPredictor)
375. rxn00789 | 1-(5-phospho-D-ribosyl)-ATP:diphosphate phospho-alpha-D-ribosyl-transferase | ATP + H+ + PRPP => PPi + Phosphoribosyl-ATP | EC 2.4.2.17
376. rxn00790 | 5-phosphoribosylamine:diphosphate phospho-alpha-D-ribosyltransferase (glutamate-amidating) | H2O + L-Glutamine + PRPP => PPi + L-Glutamate + 5-Phosphoribosylamine | EC 2.4.2.14; dG'0 -15.5 +/- 0.7 kcal/mol (eQuilibrator)
377. rxn00791 | N-(5-Phospho-D-ribosyl)anthranilate:pyrophosphate phosphoribosyl-transferase | Anthranilate + PRPP => PPi + N-5-phosphoribosyl-anthranilate | EC 2.4.2.18
378. rxn00802 | 2-(Nomega-L-arginino)succinate arginine-lyase (fumarate-forming) | L-Argininosuccinate <=> L-Arginine + Fumarate | EC 4.3.2.1; dG'0 2.8 +/- 0.0 kcal/mol (openTECR)
379. rxn00806 | L-Leucine:2-oxoglutarate aminotransferase | 2-Oxoglutarate + L-Leucine <=> L-Glutamate + 4MOP | EC 2.6.1.42, 2.6.1.6, 2.6.1.67; dG'0 -0.4 +/- 0.1 kcal/mol (openTECR)
380. rxn00827 | CTP:N-acetylneuraminate cytidylyltransferase | CTP + Neu5Ac => PPi + CMP-N-acetylneuraminate | EC 2.7.7.43
381. rxn00829 | ATP:(R)-5-diphosphomevalonate carboxy-lyase (adding ATP; isopentenyl-diphosphate-forming) | ATP + 5-diphosphomevalonate => ADP + Phosphate + CO2 + H+ + Isopentenyldiphosphate | EC 4.1.1.33
382. rxn00830 | Isopentenyl-diphosphate delta3-delta2-isomerase | Isopentenyldiphosphate <=> DMAPP | EC 5.3.3.2; dG'0 -1.2 +/- 0.0 kcal/mol (openTECR)
383. rxn00832 | IMP 1,2-hydrolase (decyclizing) | H2O + IMP => FAICAR | EC 2.1.2.3, 3.5.4.10
384. rxn00834 | IMP:NAD+ oxidoreductase | H2O + NAD + IMP <=> NADH + H+ + XMP | EC 1.1.1.205
385. rxn00854 | S-Adenosyl-L-methionine:putrescine N-methyltransferase | S-Adenosyl-L-methionine + Putrescine <=> S-Adenosyl-homocysteine + H+ + N-Methylputrescine | EC 2.1.1.53
386. rxn00863 | L-histidinal:NAD+ oxidoreductase | H2O + NAD + L-Histidinal => NADH + 3 H+ + L-Histidine | EC 1.1.1.23
387. rxn00866 | L-histidine carboxy-lyase (histamine-forming) | 2 H+ + L-Histidine => CO2 + Histamine | EC 4.1.1.22, 4.1.1.28
388. rxn00879 | myo-Inositol:NAD+ 2-oxidoreductase | NAD + L-Inositol <=> NADH + H+ + 2-Inosose | EC 1.1.1.18; dG'0 2.1 +/- 0.5 kcal/mol (eQuilibrator)
389. rxn00883 | 1D-myo-Inositol 3-phosphate phosphohydrolase | H2O + Inositol 3-phosphate => Phosphate + L-Inositol | EC 3.1.3.25; dG'0 -5.0 +/- 0.4 kcal/mol (eQuilibrator)
390. rxn00892 | ATP:N-acetyl-D-glucosamine 6-phosphotransferase | ATP + N-Acetyl-D-glucosamine <=> ADP + H+ + N-Acetyl-D-glucosamine 6-phosphate | EC 2.7.1.59; dG'0 -1.9 +/- 0.7 kcal/mol (eQuilibrator)
391. rxn00903 | L-Valine:2-oxoglutarate aminotransferase | 2-Oxoglutarate + L-Valine <=> L-Glutamate + 3-Methyl-2-oxobutanoate | EC 2.6.1.42, 2.6.1.6
392. rxn00904 | L-Valine:pyruvate aminotransferase | Pyruvate + L-Valine <=> L-Alanine + 3-Methyl-2-oxobutanoate | EC 2.6.1.66
393. rxn00908 | glycine synthase | NAD + Glycine + Tetrahydrofolate <=> NADH + CO2 + NH3 + 5-10-Methylenetetrahydrofolate | EC 1.4.4.2, 1.8.1.4, 2.1.2.10
394. rxn00912 | 5,10-Methylenetetrahydrofolate:3-methyl-2-oxobutanoate hydroxymethyltransferase | H2O + 3-Methyl-2-oxobutanoate + 5-10-Methylenetetrahydrofolate <=> Tetrahydrofolate + 2-Dehydropantoate | EC 2.1.2.11
395. rxn00929 | L-Proline:NAD+ 5-oxidoreductase | NADH + 2 H+ + 1-Pyrroline-5-carboxylate => NAD + L-Proline | EC 1.5.1.2; dG'0 -5.7 +/- 2.1 kcal/mol (dGPredictor)
396. rxn00931 | L-Proline:NADP+ 5-oxidoreductase | NADPH + 2 H+ + 1-Pyrroline-5-carboxylate => NADP + L-Proline | EC 1.5.1.2; dG'0 -6.0 +/- 0.0 kcal/mol (openTECR)
397. rxn00965 | 4-Hydroxybenzoyl-CoA hydrolase | H2O + 4-Hydroxybenzoyl-CoA => CoA + H+ + 4-Hydroxybenzoate | EC 3.1.2.23; dG'0 -8.0 +/- 0.4 kcal/mol (eQuilibrator)
398. rxn00966 | chorismate pyruvate-lyase (4-hydroxybenzoate-forming) | Chorismate => Pyruvate + 4-Hydroxybenzoate | EC 4.1.3.40
399. rxn00980 | 2-Phosphoglycolate phosphohydrolase | H2O + 2-Phosphoglycolate => Phosphate + Glycolate | EC 3.1.3.18; dG'0 -7.2 +/- 0.6 kcal/mol (eQuilibrator)
400. rxn01000 | prephenate hydro-lyase (decarboxylating; phenylpyruvate-forming) | H+ + Prephenate => H2O + CO2 + Phenylpyruvate | EC 4.2.1.51, 4.2.1.91
401. rxn01007 | UDP-D-glucuronate carboxy-lyase (UDP-D-xylose-forming) | H+ + UDPglucuronate => CO2 + UDP-xylose | EC 4.1.1.35
402. rxn01019 | Carbamoyl-phosphate:L-ornithine carbamoyltransferase | Ornithine + Carbamoylphosphate <=> Phosphate + H+ + Citrulline | EC 2.1.3.3; dG'0 -7.1 +/- 0.0 kcal/mol (openTECR)
403. rxn01039 | R01426 | 2 H2O + NAD + (E)-Cinnamate => NADH + Acetate + 2 H+ + Benzoate
404. rxn01075 | UDP-L-arabinose 4-epimerase | UDP-L-arabinose <=> UDP-xylose | EC 5.1.3.5; dG'0 0.0 +/- 0.1 kcal/mol (openTECR)
405. rxn01094 | 2,3-dihydro-2,3-dihydroxybenzoate:NAD+ oxidoreductase | NAD + 2,3-Dihydroxy-2,3-dihydrobenzoate => NADH + H+ + 2,3-Dihydroxybenzoate | EC 1.3.1.28
406. rxn01100 | ATP:3-phospho-D-glycerate 1-phosphotransferase | ATP + 3-Phosphoglycerate <=> ADP + 1,3-Bisphospho-D-glycerate | EC 2.7.2.3; dG'0 4.9 +/- 0.3 kcal/mol (openTECR)
407. rxn01107 | D-Glucono-1,5-lactone lactonohydrolase | H2O + Gluconolactone => H+ + GLCN | EC 3.1.1.17; dG'0 -8.0 +/- 1.7 kcal/mol (dGPredictor)
408. rxn01115 | 6-phospho-D-gluconate:NADP+ 2-oxidoreductase (decarboxylating) | NADP + 6-Phospho-D-gluconate <=> NADPH + CO2 + D-Ribulose5-phosphate | EC 1.1.1.351, 1.1.1.44
409. rxn01116 | D-Ribulose-5-phosphate 3-epimerase | D-Ribulose5-phosphate <=> D-Xylulose5-phosphate | EC 5.1.3.1; dG'0 -0.2 +/- 0.3 kcal/mol (openTECR)
410. rxn01131 | Acetone-cyanohydrin acetone-lyase (cyanide-forming) | Acetone cyanhydrin <=> HCN + Acetone | EC 4.1.2.46
411. rxn01169 | ATP:beta-D-glucose 6-phosphotransferase | ATP + beta-D-Glucose <=> ADP + H+ + beta-D-Glucose 6-phosphate | EC 2.7.1.1, 2.7.1.2; dG'0 -3.3 +/- 0.3 kcal/mol (openTECR)
412. rxn01171 | D-glucose 1-epimerase | D-Glucose <=> beta-D-Glucose | EC 5.1.3.3; dG'0 -0.5 +/- 0.0 kcal/mol (openTECR)
413. rxn01179 | Malonyl-CoA:4-Coumaroyl-CoA malonyltransferase(cyclizing) | 3 H+ + 3 Malonyl-CoA + 4-Coumaroyl-CoA => 4 CoA + 3 CO2 + Isosalipurpol | EC 2.3.1.74
414. rxn01180 | Malonyl-CoA:4-coumaroyl-CoA malonyltransferase (cyclizing) | 3 H+ + 3 Malonyl-CoA + 4-Coumaroyl-CoA => 4 CoA + 4 CO2 + Resveratrol | EC 2.3.1.95
415. rxn01181 | 4-Hydroxycinnamyl aldehyde:NADP+ oxidoreductase (CoA-hydroxycinnamoylating) | NADPH + H+ + 4-Coumaroyl-CoA <=> NADP + CoA + p-Coumaraldehyde | EC 1.2.1.44; dG'0 1.6 +/- 0.4 kcal/mol (eQuilibrator)
416. rxn01182 | 4-Coumarate:CoA ligase (AMP-forming) | ATP + CoA + 4-Coumarate <=> PPi + AMP + 4-Coumaroyl-CoA | EC 6.2.1.12; dG'0 -2.8 +/- 0.4 kcal/mol (eQuilibrator)
417. rxn01188 | 3-dehydroshikimate hydro-lyase | 3-Dehydroshikimate => H2O + Protocatechuate | EC 4.2.1.118
418. rxn01200 | Sedoheptulose-7-phosphate:D-glyceraldehyde-3-phosphate glycolaldehyde transferase | Glyceraldehyde3-phosphate + Sedoheptulose7-phosphate <=> ribose-5-phosphate + D-Xylulose5-phosphate | EC 2.2.1.1; dG'0 0.3 +/- 0.3 kcal/mol (openTECR)
419. rxn01208 | R01652 | H+ + 2-isopropyl-3-oxosuccinate => CO2 + 4MOP | dG'0 -3.1 +/- 1.3 kcal/mol (Group contribution)
420. rxn01213 | GPPSYN-RXN | Isopentenyldiphosphate + DMAPP => PPi + Geranyldiphosphate | EC 2.5.1.1
421. rxn01243 | 2-oxoglutarate:[dihydrolipoyllysine-residue succinyltransferase]-lipoyllysine 2-oxidoreductase (decarboxylating, acceptor-succinylating) | 2-Oxoglutarate + H+ + Lipoamide <=> CO2 + S-Succinyldihydrolipoamide | EC 1.2.4.2
422. rxn01255 | 5-O-(1-Carboxyvinyl)-3-phosphoshikimate phosphate-lyase (chorismate-forming) | 5-O--1-Carboxyvinyl-3-phosphoshikimate => Phosphate + Chorismate | EC 4.2.3.5
423. rxn01256 | Chorismate pyruvatemutase | Chorismate => Prephenate | EC 5.4.99.5
424. rxn01258 | chorismate hydroxymutase | Chorismate <=> Isochorismate | EC 5.4.4.2, 5.4.99.6; dG'0 0.2 +/- 0.1 kcal/mol (openTECR)
425. rxn01268 | Prephenate:NAD+ oxidoreductase(decarboxylating) | NAD + Prephenate => NADH + CO2 + p-hydroxyphenylpyruvate | EC 1.3.1.12
426. rxn01269 | Prephenate:NADP+ oxidoreductase(decarboxylating) | NADP + Prephenate => NADPH + CO2 + p-hydroxyphenylpyruvate | EC 1.3.1.13
427. rxn01275 | ATP:D-Gluconate 6-phosphotransferase | ATP + GLCN <=> ADP + H+ + 6-Phospho-D-gluconate | EC 2.7.1.12; dG'0 -3.6 +/- 1.5 kcal/mol (dGPredictor)
428. rxn01287 | ATP:L-arabinose 1-phosphotransferase | ATP + L-Arabinose <=> ADP + H+ + beta-L-Arabinose 1-phosphate | EC 2.7.1.46; dG'0 -0.7 +/- 0.5 kcal/mol (eQuilibrator)
429. rxn01296 | Mandelonitrile benzaldehyde-lyase (cyanide-forming) | Mandelonitrile <=> HCN + Benzaldehyde | EC 4.1.2.10
430. rxn01304 | Succinyl-CoA:L-homoserine O-succinyltransferase | Succinyl-CoA + L-Homoserine => CoA + O-Succinyl-L-homoserine | EC 2.3.1.46
431. rxn01317 | N-Acetylneuraminate 9-phosphate phosphohydrolase | H2O + N-Acetylneuraminate 9-phosphate <=> Phosphate + Neu5Ac | EC 3.1.3.29; dG'0 -2.7 +/- 0.5 kcal/mol (eQuilibrator)
432. rxn01332 | Phosphoenolpyruvate:D-erythrose-4-phosphate C-(1-carboxyvinyl)transferase (phosphate hydrolysing, 2-carboxy-2-oxoethyl-forming) | H2O + Phosphoenolpyruvate + D-Erythrose4-phosphate => Phosphate + DAHP | EC 2.5.1.54, 4.1.2.15; dG'0 -17.0 +/- 0.6 kcal/mol (eQuilibrator)
433. rxn01333 | sedoheptulose-7-phosphate:D-glyceraldehyde-3-phosphate glyceronetransferase | Glyceraldehyde3-phosphate + Sedoheptulose7-phosphate <=> D-fructose-6-phosphate + D-Erythrose4-phosphate | EC 2.2.1.2; dG'0 0.0 +/- 0.3 kcal/mol (openTECR)
434. rxn01425 | Caffeic aldehyde:NADP+ oxidoreductase (CoA-caffeoylating) | NADP + CoA + Caffeyl aldehyde <=> NADPH + H+ + Caffeoyl-CoA | EC 1.2.1.44; dG'0 -0.4 +/- 0.6 kcal/mol (eQuilibrator)
435. rxn01426 | S-Adenosyl-L-methionine:caffeoyl-CoA 3-O-methyltransferase | S-Adenosyl-L-methionine + Caffeoyl-CoA <=> S-Adenosyl-homocysteine + H+ + Feruloyl-CoA | EC 2.1.1.104
436. rxn01427 | Caffeate:CoA ligase (AMP-forming) | ATP + CoA + Caffeate <=> PPi + AMP + Caffeoyl-CoA | EC 6.2.1.12; dG'0 -1.6 +/- 0.4 kcal/mol (eQuilibrator)
437. rxn01429 | Caffeoyl-CoA:quinate O-(3,4-dihydroxycinnamoyl)transferase | Quinate + Caffeoyl-CoA <=> CoA + Chlorogenate | EC 2.3.1.133, 2.3.1.99, 3.1.2.-
438. rxn01434 | L-Citrulline:L-aspartate ligase (AMP-forming) | ATP + L-Aspartate + Citrulline <=> PPi + AMP + H+ + L-Argininosuccinate | EC 6.3.4.5; dG'0 -1.4 +/- 1.8 kcal/mol (openTECR)
439. rxn01439 | ATP:D-glucosamine 6-phosphotransferase | ATP + GLUM <=> ADP + H+ + D-Glucosamine phosphate | EC 2.7.1.1, 2.7.1.8
440. rxn01454 | acetyl-CoA:acetoacetyl-CoA C-acetyltransferase (thioester-hydrolysing, carboxymethyl-forming) | H2O + Acetyl-CoA + Acetoacetyl-CoA => CoA + H+ + HMG-CoA | EC 2.3.3.10, 4.1.3.5; dG'0 -6.2 +/- 0.6 kcal/mol (eQuilibrator)